EXOSC1: innate immunity interactions
Curated in InnateDB. Organism: Homo sapiens.

- AICDS physically associates with EXOSC1 (physical association). anti bait coimmunoprecipitation, B cell, Burkitt lymphoma cell line, PMID 21255825